MNXR103983: RE3583

Reaction: 16(S)-hydroxy-18-oxo-18-CoA-LTE4 (MNXM734325) = 16E-18-oxo-18-CoA-dinor-LTE4 (MNXM734378) + H2O (WATER)
Mass and charge balanced.
Compounds:
- 16(S)-hydroxy-18-oxo-18-CoA-LTE4 (MNXM734325; biggM:CE6226), C42H62N8O23P3S2, charge -5, SMILES CC(C)(COP(=O)([O-])OP(=O)([O-])OC[C@H]1O[C@@H](N2C=NC3=C(N)N=CN=C32)[C@@H](O)[C@H]1OP(=O)([O-])[O-])C(O)C(=O)NCCC(=O)NCCSC(=O)C[C@@H](O)CCC/C=C\C=C\C=C[C@@H](SC[C@@H]([NH3+])C(=O)[O-])[C@@H](O)CCCC(=O)[O-]
- 16E-18-oxo-18-CoA-dinor-LTE4 (MNXM734378; biggM:CE6225), C42H60N8O22P3S2, charge -5, SMILES CC(C)(COP(=O)([O-])OP(=O)([O-])OC[C@H]1O[C@@H](N2C=NC3=C(N)N=CN=C32)[C@@H](O)[C@H]1OP(=O)([O-])[O-])C(O)C(=O)NCCC(=O)NCCSC(=O)/C=C/CCC/C=C\C=C\C=C\[C@@H](SC[C@@H]([NH3+])C(=O)[O-])[C@@H](O)CCCC(=O)[O-]
- H2O (WATER; mnx:WATER), H2O, charge 0, SMILES [H]O[H]

The same reaction in each source database:
- BiGG RE3583X (RE3583): 16(S)-hydroxy-18-oxo-18-CoA-LTE4 = H2O H2O + 16E-18-oxo-18-CoA-dinor-LTE4
